A lipid-related gene of Arabidopsis thaliana (LIPID MAPS Proteome Database).

GO function: sulfuric ester hydrolase activity (IEA); transferase activity (IEA)
GO process: GPI anchor biosynthetic process (IEA)
GO component: endoplasmic reticulum (IDA); endoplasmic reticulum membrane (IEA)
Domains: Alkaline phosphatase-like, alpha/beta/alpha; Alkaline-phosphatase-like, core domain; GPI ethanolamine phosphate transferase 1; GPI ethanolamine phosphate transferase 1, C-terminal; Sulfatase

The entry described above is AT3G01380, sulfatase and phosphatidylinositolglycan class N domain-containing protein (Arabidopsis thaliana).